TRIM24 (tripartite motif containing 24)
Signalling relations curated in SPIKE. Organism: Homo sapiens.

- Upstream: ATM regulates (effect not stated) TRIM24 by phosphorylation [Matsuoka 2007, PMID 17525332]
- Upstream: MTOR activates (+) TRIM24 by phosphorylation [Mayer 2004, PMID 15004009]
- Interacts with: RARA (IP) [PMID 9115274, 16713569]; CBX3 (IP) [PMID 16713569]; AR (IP) [PMID 16713569]; HSPA1A (IP) [PMID 16713569]; TRIM28 [PMID 12684500]